L-serine dehydratase/L-threonine deaminase (CG8129, isoform B, Srr, UniProt Q9VHE9)

Organism: not recorded
Copies in the complex: 2

Reactions catalysed:
L-Serine => Pyruvic acid + Ammonia
L-Serine <=> Pyruvic acid + Ammonia
L-Threonine => 2-Ketobutyric acid + Ammonia